Organism: Helicobacter pylori (strain P12)

Sub-pathway: (S)-tetrahydrodipicolinate from L-aspartate
Step 3 of 4: 4-hydroxy-tetrahydrodipicolinate synthase, gene dapA (HPP12_0430), UniProt B6JL09, EC 4.3.3.7
  L-aspartate 4-semialdehyde + pyruvate = (2S,4S)-4-hydroxy-2,3,4,5-tetrahydrodipicolinate + H2O + H(+) [RHEA:34171]
  Location: Cytoplasm
  Evidence for the pathway: by sequence model
Step 4 of 4: 4-hydroxy-tetrahydrodipicolinate reductase, gene dapB (HPP12_0516), UniProt B6JL92, EC 1.17.1.8
  (S)-2,3,4,5-tetrahydrodipicolinate + NAD(+) + H2O = (2S,4S)-4-hydroxy-2,3,4,5-tetrahydrodipicolinate + NADH + H(+) [RHEA:35323]
  (S)-2,3,4,5-tetrahydrodipicolinate + NADP(+) + H2O = (2S,4S)-4-hydroxy-2,3,4,5-tetrahydrodipicolinate + NADPH + H(+) [RHEA:35331]
  Location: Cytoplasm
  Function: Catalyzes the conversion of 4-hydroxy-tetrahydrodipicolinate (HTPA) to tetrahydrodipicolinate.
  Evidence for the pathway: by sequence model

Sub-pathway: LL-2,6-diaminopimelate from (S)-tetrahydrodipicolinate (succinylase route)
Step 3 of 3: Succinyl-diaminopimelate desuccinylase, gene dapE (HPP12_0213), UniProt B6JKE4, EC 3.5.1.18
  N-succinyl-(2S,6S)-2,6-diaminopimelate + H2O = (2S,6S)-2,6-diaminopimelate + succinate [RHEA:22608]
  Cofactors: Zn(2+), Co(2+)
  Function: Catalyzes the hydrolysis of N-succinyl-L,L-diaminopimelic acid (SDAP), forming succinate and LL-2,6-diaminopimelate (DAP), an intermediate involved in the bacterial biosynthesis of lysine and meso-diaminopimelic acid, an essential component of bacterial cell walls.
  Evidence for the pathway: by sequence model

Sub-pathway: DL-2,6-diaminopimelate from LL-2,6-diaminopimelate
Step 1 of 1: Diaminopimelate epimerase, gene dapF (HPP12_0572), UniProt B6JLE8, EC 5.1.1.7
  (2S,6S)-2,6-diaminopimelate = meso-2,6-diaminopimelate [RHEA:15393]
  Location: Cytoplasm
  Evidence for the pathway: by sequence model

Pathway: L-lysine biosynthesis via DAP pathway (amino-acid biosynthesis) in Helicobacter pylori (strain P12).
